# (13S,14R)-13-O-Acetyl-1-hydroxy-cis-N-methylcanadine
KEGG compound C21588

## Properties
  Formula: C23H26NO7
  Exact mass: 428.1709
  Mol weight: 428.45

## Reactions
  (13S,14R)-1,13-Dihydroxy-cis-N-methylcanadine + Acetyl-CoA <=> (13S,14R)-13-O-Acetyl-1-hydroxy-cis-N-methylcanadine + CoA (R11689, EC 2.3.1.285)
  (13S,14R)-13-O-Acetyl-1-hydroxy-cis-N-methylcanadine + [Reduced NADPH---hemoprotein reductase] + Oxygen <=> (13S,14R)-13-O-Acetyl-1,8-dihydroxy-cis-N-methylcanadine + [Oxidized NADPH---hemoprotein reductase] + H2O (R11690, EC 1.14.14.167)

## Pathways
  Isoquinoline alkaloid biosynthesis (map00950)
  Metabolic pathways (map01100)
  Biosynthesis of secondary metabolites (map01110)

## Modules
  Noscapine biosynthesis, (S)-reticuline => noscapine (M00946)

## Cross-references
  PubChem: 340125648
  ChEBI: 141640
